Curated chemical-gene interactions, Comparative Toxicogenomics Database
Organism: Rattus norvegicus

The compound results in increased expression of mRNA:
- Cyp1a1, Cyp1b1 (PMID 25654323)

The compound results in increased activity of protein:
- Ahr (PMID 25654323)

Compound: 2,4,5,3',4',5'-hexachlorobiphenyl (MeSH C038372)
